Lhx8 (MGI:MGI:1096343)
Organism: Mus musculus
Type: Gene Ontology causal activity model

Annotated activities:
- Lhx8 acts causally upstream of or within forebrain neuron development (occurs in forebrain; results in development of cholinergic neuron) [PMID 15217369]
- Lhx8 acts causally upstream of or within odontogenesis of dentin-containing tooth [PMID 12703558]
- Lhx8 acts causally upstream of or within learning or memory [PMID 15978004]
- Lhx8 acts causally upstream of or within forebrain neuron differentiation [PMID 15978004]
- Lhx8 acts causally upstream of or within female gonad development (results in development of ovary) [PMID 16690745]
Other statements:
- Lhx8 (located in female germ cell nucleus (part of oocyte; part of ovary secondary follicle)) [PMID 18753606]
- Lhx8 (located in female germ cell nucleus (part of ovary primary follicle; part of oocyte)) [PMID 18753606]
- Lhx8 (located in female germ cell nucleus (part of ovary primordial follicle; part of oocyte)) [PMID 18753606]